iSSON_1240: Alternate Carbon source
Organism: Shigella sonnei Ss046
1 reaction and 1 gene.

- H2O + Raffinose -> D-Fructose + Melibiose in the periplasm. Raffinose hydrolase (EC 3.2.1.26), encoded by SSON_2454. MetaNetX MNXR143330.